MNXR101886: NAD kinase dCTP

Reaction: H(+) + dCDP + NADP(+) = dCTP + NAD(+)
Mass and charge balanced.
Compounds:
- H(+) (MNXM1; mnx:PROTON), H, charge 1, SMILES [H+]
- dCDP (MNXM411; chebi:58593), C9H12N3O10P2, charge -3, SMILES NC1=NC(=O)N([C@H]2C[C@H](O)[C@@H](COP(=O)([O-])OP(=O)([O-])[O-])O2)C=C1
- NADP(+) (MNXM5; chebi:58349), C21H25N7O17P3, charge -3, SMILES NC(=O)C1=CC=C[N+]([C@@H]2O[C@H](COP(=O)([O-])OP(=O)([O-])OC[C@H]3O[C@@H](N4C=NC5=C4N=CN=C5N)[C@H](OP(=O)([O-])[O-])[C@@H]3O)[C@@H](O)[C@H]2O)=C1
- dCTP (MNXM360; chebi:61481), C9H12N3O13P3, charge -4, SMILES NC1=NC(=O)N([C@H]2C[C@H](O)[C@@H](COP(=O)([O-])OP(=O)([O-])OP(=O)([O-])[O-])O2)C=C1
- NAD(+) (MNXM8; chebi:57540), C21H26N7O14P2, charge -1, SMILES NC(=O)C1=CC=C[N+]([C@@H]2O[C@H](COP(=O)([O-])OP(=O)([O-])OC[C@H]3O[C@@H](N4C=NC5=C4N=CN=C5N)[C@H](O)[C@@H]3O)[C@@H](O)[C@H]2O)=C1
EC numbers: 2.7.1.23 (NAD(+) kinase)

The same reaction in each source database:
- BiGG NADK4 (NAD kinase dCTP): DCDP C9H12N3O10P2 + H+ + Nicotinamide adenine dinucleotide phosphate = DCTP C9H12N3O13P3 + Nicotinamide adenine dinucleotide
- ModelSEED rxn10059 (NAD kinase (dCTP); NADK4): NAD + dCTP = NADP + H+ + dCDP
